Pathway figure: Molecular mechanisms of JNK1 and JNK2 in obesity-driven insulin resistance
Paper: JNK at the crossroad of obesity, insulin resistance, and cell stress response. Giovanni Solinas, et al. Mol Metab. 2017 Feb;6(2):174-184. PMC5279903, F1
Automatic matches of the figure's words to Homo sapiens gene names (unchecked): ATF2, ELK1, JUN, IRS1, IRS2, IL6, NCOR1, DIO2, FGF21, TSHB

Caption: Molecular mechanisms of JNK1 and JNK2 in obesity-driven insulin resistance. The JNK1/2 kinases were proposed to play a central role in obesity-driven insulin resistance by four mechanisms: (A) In insulin-target cells, JNK1/2 directly phosphorylate IRS1 and IRS2 at serine and threonine residues leading to reduced tyrosine-phosphorylation of IRS1/2 molecules and decreased recruitment of the PI3K-AKT signaling pathway in response to insulin. (B) JNK1/2 play a major role in obesity-driven macrophage activation, leading to increased levels of inflammatory “M1” cytokines driving insulin resistance. (C) During obesity JNK1/2 activity in pituitary thyrotropic cells sustains the expression of DIO2 leading to a T3-dependent reduction of TSH production. Reduced TSH level leads to low circulating levels of thyroid hormone, increased metabolic efficiency, and increased adiposity, which drives insulin resistance. (D) During obesity, JNK1/2 activity in the hepatocyte sustains the expression of the transcription co-repressor NCor1, which inhibits PPARα-driven gene-expression leading to reduced FGF21 production, reduced fatty acid oxidation, and ketogenesis, promoting fatty liver and insulin resistance.
